INPP5K: innate immunity interactions
Curated in InnateDB. Organism: Homo sapiens.

Complex of 9 interactors (physical association). anti tag coimmunoprecipitation, epithelial cell, embryonic kidney cell line, PMID 21903422